Caption: Molecular mechanisms involved in the proliferative and cytokine response of hypoxic BMSCs. Hypoxia-stabilized HIFs induce genes like APLN that, in return, activate the AKT/PKB pathway. This leads to inactivating phosphorylation of GSK3β releasing cyclin D1 from GSK3β-mediated inhibition. Data also suggest that the activation of the AKT/PKB results in the regulation of mTOR that affects both autophagic and translational activities of BMSCs. Besides mTOR, hypoxia also induces genes like EPRS and IEF4EBP1 that also contribute to the hypoxia-specific translational pattern, likely, to define composition of secreted immune-modulatory factors of BMSCs.
Paper: The Effects of Hypoxia on the Immune-Modulatory Properties of Bone Marrow-Derived Mesenchymal Stromal Cells. Zsolt Fábián. Stem Cells Int. 2019;2019:2509606. PMC6800910, F2
Pathway figure: Molecular mechanisms involved in the proliferative and cytokine response of hypoxic BMSCs
